Organism: Homo sapiens

Regulation collected from pathway and interaction resources:
CSNK2A1 (Casein kinase II subunit alpha) inhibits [this gene product] [ELM, HINT, HPRD, PhosphoNetworks, PhosphoSite, SIGNOR, iPTMnet, phosphoELM; PMID 25995454, 35271311, 36279628, 15302935, 15822905, 16094384, 16565220, 16964243, 17081983, 18088087, 1956339, 2492519, 92065884, 15581363, 18591256, 29854279, 34359868]
CSNK2A2 (Casein kinase II subunit alpha') acts on [this gene product] [HPRD, PhosphoPoint, PhosphoSite, phosphoELM; PMID 15302935, 15822905, 16094384, 16565220, 17081983, 2492519, 92065884]
AHSA1 (Activator of 90 kDa heat shock protein ATPase homolog 1) activates [this gene product] [HINT, IntAct, SIGNOR; PMID 20226818, 20618441, 30382094, 35271311, 16696853]
AURKB (Aurora kinase B) acts on [this gene product] [HINT, HPRD, IntAct, Lit-BM-17, PhosphoSite, iPTMnet, phosphoELM; PMID 29568061, 32707033, 22939624, 23443559, 26186194]
MAP3K14 (Mitogen-activated protein kinase kinase kinase 14) acts on [this gene product] [CancerCellMap, HINT, HPRD, IntAct, Lit-BM-17, NetPath, PhosphoPoint, SPIKE, Wang; PMID 14743216, 32707033, 22939624, 17145710]
STIP1 (Stress-induced-phosphoprotein 1) inhibits [this gene product] [DIP, HINT, IntAct, SIGNOR; PMID 21170051, 18285346, 35271311, 27353360]
TP53 (Cellular tumor antigen p53) inhibits [this gene product] [HPRD, Lit-BM-17, SPIKE; PMID 11707401, 22939624, 23443559, 18431400]
CHUK (Inhibitor of nuclear factor kappa-B kinase subunit alpha) acts on [this gene product] [CancerCellMap, HINT, HPRD, IntAct, NetPath, PhosphoPoint, SPIKE, Wang; PMID 14743216, 33961781, 17145710]
IKBKB (Inhibitor of nuclear factor kappa-B kinase subunit beta) acts on [this gene product] [HPRD, Lit-BM-17, NetPath, PhosphoPoint, SPIKE, Wang; PMID 14743216, 25241761, 17145710]
IKBKE (Inhibitor of nuclear factor kappa-B kinase subunit epsilon) acts on [this gene product] [CancerCellMap, HINT, HPRD, Lit-BM-17, NetPath, PhosphoPoint, SPIKE, Wang; PMID 14743216, 22939624, 17145710]
TBK1 (Serine/threonine-protein kinase TBK1) acts on [this gene product] [CancerCellMap, HINT, HPRD, Lit-BM-17, NetPath, PhosphoPoint, SPIKE, Wang; PMID 14743216, 22939624, 17145710]
AKT1 (RAC-alpha serine/threonine-protein kinase) acts on [this gene product] [HINT, HPRD, InnateDB, PhosphoPoint; PMID 10995457, 20650008]
CSNK1E (Casein kinase I isoform epsilon) acts on [this gene product] [Lit-BM-17, NetworKIN; PMID 17570479, 22939624]
MAP3K1 (Mitogen-activated protein kinase kinase kinase 1) acts on [this gene product] [NetPath, PhosphoPoint, SPIKE, Wang; PMID 14743216, 17145710]
MAP3K3 (Mitogen-activated protein kinase kinase kinase 3) acts on [this gene product] [CancerCellMap, HPRD, NetPath, PhosphoPoint, SPIKE, Wang; PMID 14743216, 17145710]
MAP3K7 (Mitogen-activated protein kinase kinase kinase 7) acts on [this gene product] [NetPath, PhosphoPoint, SPIKE, Wang; PMID 14743216, 17145710]
MAP3K8 (Mitogen-activated protein kinase kinase kinase 8) acts on [this gene product] [IntAct, Lit-BM-17, PhosphoPoint; PMID 14743216, 22939624]
PRKDC (DNA-dependent protein kinase catalytic subunit) acts on [this gene product] [PhosphoPoint, SPIKE; PMID 16263121, 17145710]
RIPK1 (Receptor-interacting serine/threonine-protein kinase 1) acts on [this gene product] [HINT, Lit-BM-17, PhosphoPoint, SPIKE; PMID 14743216, 22939624]
STAT3 (Signal transducer and activator of transcription 3) activates [this gene product] [HPRD, SPIKE; PMID 12559950, 18266962]
AKT2 (RAC-beta serine/threonine-protein kinase) acts on [this gene product] [Lit-BM-17, PhosphoPoint; PMID 22939624]
ATM (Serine-protein kinase ATM) acts on [this gene product] [SPIKE; PMID 17525332]
ATR (Serine/threonine-protein kinase ATR) acts on [this gene product] [SPIKE; PMID 17478428]
CSNK1A1 (Casein kinase I isoform alpha) acts on [this gene product] [HINT, PhosphoSite; PMID 32707033]
FNIP1 (Folliculin-interacting protein 1) inhibits [this gene product] [SIGNOR; PMID 27353360]
FNIP2 (Folliculin-interacting protein 2) inhibits [this gene product] [SIGNOR; PMID 27353360]
PNCK (Calcium/calmodulin-dependent protein kinase type 1B) acts on [this gene product] [PhosphoSite, iPTMnet; PMID 30992362]
RIPK3 (Receptor-interacting serine/threonine-protein kinase 3) acts on [this gene product] [PhosphoPoint, SPIKE; PMID 14743216]
SRC (Proto-oncogene tyrosine-protein kinase Src) activates [this gene product] [NCI-PID, PhosphoSite, SIGNOR, iPTMnet; PMID 17855507]
Signalling regulators without a cited paper, each acts on [this gene product]: GSK3B, PRKACA [PhosphoSite]; PLK3 [HPRD, PhosphoSite, iPTMnet]
Signalling regulators without a cited paper, each inhibits [this gene product]: PTTG1 [Wang]
TP53 (Cellular tumor antigen p53) represses transcription of [this gene product] [ARACNe-GTEx, ExTRI, RegNetwork, TFactS, TRED, TRRUST, DoRothEA confidence A; PMID 15052775, 15284248, 21478269]
FOXP3 (Forkhead box protein P3) regulates transcription of [this gene product] [HTRIdb; PMID 20554955]
KLF4 (Krueppel-like factor 4) induces transcription of [this gene product] [ExTRI, NTNU.Curated; PMID 19669938]
STAT3 (Signal transducer and activator of transcription 3) induces transcription of [this gene product] [ARACNe-GTEx, ExTRI, NTNU.Curated, RegNetwork, TRED, DoRothEA confidence D; PMID 10447736]
Small molecules without a cited paper, each acts on [this gene product]: 31703 [CancerDrugsDB]
Phosphorylation at Thr89 by PRKACA [PhosphoSite]; PNCK [PhosphoSite]
Phosphorylation at Ser226 by CSNK2A1 [HPRD, KEA, PhosphoNetworks, PhosphoSite, SIGNOR, phosphoELM; PMID 16964243, 17081983, 18088087, 1956339, 2492519, 92065884, 18591256]; CSNK2A2 [HPRD, KEA, PhosphoSite, phosphoELM; PMID 17081983, 2492519, 92065884]
Phosphorylation at Ser255 by CSNK2A1 [HPRD, KEA, PhosphoNetworks, PhosphoSite, SIGNOR, phosphoELM; PMID 15302935, 15822905, 16094384, 16565220, 16964243, 17081983, 18088087, 1956339, 2492519, 92065884, 18591256]; CSNK2A2 [HPRD, KEA, PhosphoSite, phosphoELM; PMID 15302935, 15822905, 16094384, 16565220, 17081983, 2492519, 92065884]; AURKB [HPRD, PhosphoSite, phosphoELM]
Phosphorylation at Tyr301 by SRC [NCI-PID, PhosphoSite, SIGNOR; PMID 17855507]
Phosphorylation at Ser452 by AURKB [HPRD, PhosphoSite]
Phosphorylation at Ser718 by CSNK2A1 [PhosphoNetworks, PhosphoSite]; GSK3B [PhosphoSite]; CSNK1A1 [PhosphoSite]; PLK3 [HPRD, PhosphoSite]
Binding partners, no direction known: AGO1 [HINT, IntAct; PMID 17932509, 33961781, 25036637]; AIP [DIP, HINT, IntAct, SPIKE; PMID 21170051, 19375531, 28634279, 36385050, 38135181]; AMHR2 [HINT, IntAct, Lit-BM-17; PMID 33961781, 22939624]; ARAF [HINT, IntAct, Lit-BM-17; PMID 32707033, 22939624, 25036637]; BLK [HINT, IntAct; PMID 32707033, 22939624]; BRAF [HINT, IntAct, Lit-BM-17; PMID 36446791, 22939624, 35512704, 17979178]; BTK [HINT, IntAct, Lit-BM-17; PMID 33961781, 22939624]; CDC37 [HINT, IntAct, Lit-BM-17, SPIKE; PMID 11036079, 26496610, 27339980, 33961781, 36055235, 36446791, 37069154, 22939624, 23428871, 24189400, 25036637, 17145710]; CDC37L1 [HINT, IntAct, Lit-BM-17; PMID 33961781, 21988832, 25416956, 25036637]; CDK10 [HINT, IntAct, Lit-BM-17; PMID 32707033, 22939624]; CDK3 [HINT, IntAct, Lit-BM-17; PMID 33961781, 22939624, 26186194]; CDK4 [HINT, IntAct, Lit-BM-17; PMID 27339980, 32707033, 33961781, 36279628, 22939624, 23455922, 26186194]; CDK6 [HINT, IntAct, Lit-BM-17; PMID 33961781, 22939624]; CDK7 [HINT, IntAct, Lit-BM-17; PMID 33961781, 22939624, 17643375, 26186194]; CDK9 [HINT, IntAct, Lit-BM-17; PMID 32707033, 33961781, 22939624, 17643375, 23455922, 26186194]; CDKN2A [HINT, HPRD; PMID 16582619, 17955473]; CDKN2A [HINT, HPRD; PMID 16582619, 17955473]; CFTR [HINT, SPIKE; PMID 17110338, 29924966, 17145710]; CHEK1 [HINT, IntAct, Lit-BM-17, SPIKE; PMID 16330544, 22939624, 17145710, 18820127]; CHORDC1 [HINT, HPRD, HuRI, IntAct, Lit-BM-17; PMID 26496610, 15642353, 23414517, 32296183, 25036637]; CILK1 [HINT, IntAct, Lit-BM-17; PMID 32707033, 22939624]; CUL3 [HINT, IntAct, Lit-BM-17; PMID 37207277, 22939624, 21145461]; DDR2 [IntAct, Lit-BM-17; PMID 22939624]; DDX24 [HPRD, SPIKE; PMID 16169070]; EGFR [HINT, IntAct, Lit-BM-17, SPIKE; PMID 15657067, 20029029, 24658140, 25402006, 22939624, 31980649, 12471035, 23956138, 24189400, 17145710]; ESR1 [HINT, HPRD; PMID 36279628, 11795466]; FAM162A [Lit-BM-17, SPIKE; PMID 16698020]; FGFR3 [IntAct, Lit-BM-17; PMID 22939624, 21487019]; FGR [IntAct, Lit-BM-17; PMID 22939624]; FKBP4 [DIP, HINT, IntAct; PMID 21170051, 21730179, 15159550]
Binding partners, no direction known: FKBP5 [DIP, HINT, IntAct; PMID 21170051, 30382094, 35271311]; FLNA [HINT, IntAct, Lit-BM-17, SPIKE; PMID 16263121, 26496610, 25241761, 17145710]; FLT4 [IntAct, Lit-BM-17; PMID 22939624]; FYN [HINT, IntAct, Lit-BM-17; PMID 32707033, 22939624]; GNAI2 [Lit-BM-17, SPIKE; PMID 16263121, 25241761, 17145710]; GRK6 [HINT, Lit-BM-17; PMID 32707033, 19996089, 22939624]; GSK3A [HINT, IntAct, Lit-BM-17; PMID 30824926, 22939624]; HCK [HINT, IntAct; PMID 32707033, 22939624]; HSP90AA1 [HINT, Wang; PMID 21360678, 26496610, 33961781, 35271311]; [this gene product] [BioGRID, DIP, HINT, HPRD, IntAct, Lit-BM-17; PMID 39366960, 21183720, 7588731, 10543959, 27339980, 29382832, 30382094, 31141217, 36055235, 36385050, 36446791, 36657440, 36938943, 37069154, 38135181, 22939624]; IKBKG [HINT, HPRD, InnateDB, IntAct, NetPath, SPIKE, Wang; PMID 14743216, 24618592, 26496610, 33961781, 17145710]; INSRR [HINT, IntAct; PMID 33961781, 22939624]; ITK [HINT, IntAct; PMID 32707033, 22939624]; KLHL38 [IntAct, Lit-BM-17; PMID 22939624, 25036637]; LCK [IntAct, Lit-BM-17; PMID 22939624]; LIMK2 [HINT, IntAct, Lit-BM-17; PMID 32707033, 22939624]; MAP2K5 [HINT, IntAct; PMID 32707033, 22939624]; MAP4K1 [HINT, IntAct; PMID 32707033, 22939624]; MAPK4 [HINT, IntAct, Lit-BM-17; PMID 32707033, 22939624]; MAPK6 [SPIKE; PMID 20936779]; MAPT [IntAct, Lit-BM-17; PMID 24581495, 30382094]; MKNK1 [SPIKE; PMID 20936779]; MYH9 [HINT, SPIKE; PMID 16263121, 26496610, 17145710]; MYLK4 [HINT, IntAct, Lit-BM-17; PMID 32707033, 33961781, 22939624, 26186194]; NFKB1 [Lit-BM-17, SPIKE; PMID 25241761, 25609649, 14743216]; NR2C2 [CancerCellMap, HPRD; PMID 14743216]; NTRK1 [IntAct, Lit-BM-17; PMID 22939624, 25921289]; PDIK1L [HINT, IntAct; PMID 32707033, 33961781, 22939624]; PINK1 [HINT, Lit-BM-17; PMID 33961781, 18003639, 22939624]; PPID [BioGRID, HINT, HPRD, SPIKE; PMID 15497503, 16650407]
Binding partners, no direction known: PPP5C [DIP, HINT, IntAct, Lit-BM-17; PMID 16531226, 21360678, 26496610, 27880917, 28330616, 35271311, 36446791, 37069154, 25036637]; PRKCE [IntAct, Lit-BM-17; PMID 22939624, 20353823]; PRKX [HINT, IntAct, Lit-BM-17; PMID 32707033, 22939624]; PSKH1 [HINT, IntAct, Lit-BM-17; PMID 32707033, 22939624]; PSKH2 [HINT, IntAct, Lit-BM-17; PMID 32707033, 33961781, 22939624, 26186194]; PTGES3 [BioGRID, DIP, HINT, IntAct, Lit-BM-17; PMID 17010336, 21183720, 10543959, 18285346, 33961781, 35271311, 21988832, 25036637]; RAF1 [HINT, IntAct, Lit-BM-17, SPIKE; PMID 16330544, 32707033, 36055235, 36279628, 37045861, 37069154, 22939624, 17979178, 17145710]; RPAP3 [DIP, HINT; PMID 24794838, 35271311]; RPS6KA1 [IntAct, Lit-BM-17; PMID 22939624, 23455922]; SGK2 [HINT, IntAct; PMID 32707033, 33961781, 22939624]; STARD13 [HPRD, InnateDB; PMID 14697242]; STAT1 [SPIKE; PMID 20936779]; STK11 [HINT, IntAct, Lit-BM-17; PMID 32707033, 33961781, 22939624]; STUB1 [HINT, IntAct, Lit-BM-17; PMID 16293251, 20618441, 32401531, 36279628, 25036637]; STYK1 [HINT, IntAct; PMID 32707033, 22939624]; TESK2 [HINT, IntAct, Lit-BM-17; PMID 32707033, 22939624]; TRAF2 [Lit-BM-17, SPIKE; PMID 14743216, 25241761]; TSSK6 [HINT, HPRD, IntAct, Lit-BM-17, SPIKE; PMID 15870294, 32707033, 33961781, 22939624, 17145710]; TTC4 [HINT, IntAct; PMID 18320024]; UNC45B [HINT, IntAct; PMID 33961781, 25036637]; YWHAB [DOMINO, HPRD, SPIKE; PMID 15324660]

Intercellular roles and location: adhesion, cell adhesion, extracellular, intracellular, ligand, plasma membrane, receptor, secreted
NetPath pathways: T Cell Receptor (TCR); Tumor necrosis factor (TNF) alpha

Target: HSP90AB1
Identifier: P08238
Protein name: Heat shock protein HSP 90-beta